EIF5A hypusination in Aspergillus oryzae (strain ATCC 42149 / RIB 40) (Yellow koji mold)

Class: Protein modification

Member: Deoxyhypusine hydroxylase, gene lia1, UniProt Q2UMQ8, EC 1.14.99.29
  [eIF5A protein]-deoxyhypusine + AH2 + O2 = [eIF5A protein]-hypusine + A + H2O [RHEA:14101]
  Cofactors: Fe(2+)
  Location: Cytoplasm. Nucleus
  Function: Catalyzes the hydroxylation of the N(6)-(4-aminobutyl)-L-lysine intermediate to form hypusine, an essential post-translational modification only found in mature eIF-5A factor.
  Evidence for the pathway: by sequence model
